# Soluble variant-surface-glycoprotein
KEGG compound C04342

[Reactions]
  Variant-surface-glycoprotein 1,2-dimyristyl-sn-phosphatidylinositol <=> Soluble variant-surface-glycoprotein + 1,2-Dimyristyl-sn-glycerol (R04459, EC 4.6.1.14)
